Pathway figure: Relationship between EBV proteins, hTERT, and NOTCH signaling pathway and the modes of action of compounds with lytic induction potentials
Paper: Lytic Induction Therapy against Epstein–Barr Virus-Associated Malignancies: Past, Present, and Future. Stephanie Pei Tung Yiu, et al. Cancers (Basel). 2020 Aug;12(8):2142. PMC7465660, F5
Candidate Homo sapiens genes, from OCR of the figure and alias matching: ZEB2, BATF, EZH2, MSH2

Caption: Relationship between EBV proteins, hTERT, and NOTCH signaling pathway and the modes of action of compounds with lytic induction potentials. hTERT inhibits the expression of BZLF1 through the NOTCH2/BATF pathway. EBNA2 is regarded as the functional homolog of active NOTCH intracellular domain (Notch-IC) and LMP2A can activate the NOTCH pathway. NOTCH2 inhibits the reactivation of lytic cycle of EBV through the upregulation of Zeb2 by NOTCH-IC, a transcription factor that represses BZLF1 transcription. γ-secretase inhibitors such as compound E and dibenzazepine can reactivate lytic cycle of EBV by preventing the release of Notch-IC. Other compounds that may reactivate the lytic cycle include hTERT inhibitor, BIBR1532, which selectively inhibits telomerase activity, and another γ-secretase inhibitor, DAPT.
